8-methyl-3-oxononanoyl-[ACP] + dihydroxyacetone phosphate = 2-oxo-3-(phosphooxy)propyl 8-methyl-3-oxononanoate + holo-[ACP]
Rhea reaction RHEA:84107

Left side:
- 8-methyl-3-oxononanoyl-[ACP]: GENERIC:20304; reactive part O-(S-8-methyl-3-oxononanoylpantetheine-4'-phosphoryl)-L-serine residue (CHEBI:233603)
- dihydroxyacetone phosphate [glycerone phosphate(2−)]: CHEBI:57642; formula C3H5O6P, charge -2; SMILES O=C(CO)COP(=O)([O-])[O-]
Right side:
- 2-oxo-3-(phosphooxy)propyl 8-methyl-3-oxononanoate [2-oxo-3-(phosphooxy)propyl 8-methyl-3-oxononanoate(2−)]: CHEBI:233602; formula C13H21O8P, charge -2; SMILES CC(C)CCCCC(=O)CC(=O)OCC(=O)COP(=O)([O-])[O-]
- holo-[ACP]: GENERIC:9685; reactive part O-(pantetheine-4'-phosphoryl)-L-serine residue (CHEBI:64479)
Reaction SMILES (left to right): *N[C@@H](COP(=O)([O-])OCC(C)(C)[C@@H](O)C(=O)NCCC(=O)NCCSC(=O)CC(=O)CCCCC(C)C)C(*)=O.O=C(CO)COP(=O)([O-])[O-]>>CC(C)CCCCC(=O)CC(=O)OCC(=O)COP(=O)([O-])[O-].*N[C@@H](COP(=O)([O-])OCC(C)(C)[C@@H](O)C(=O)NCCC(=O)NCCS)C(*)=O
Status: approved, chemically balanced.
Cross-references: MetaCyc RXN-18614
Comment: RHEA:84107 part of RHEA:84115
Specific form of: a medium-chain 3-oxoacyl-[ACP] + dihydroxyacetone phosphate = a 2-oxo-3-(phosphooxy)propyl medium-chain 3-oxoalkanoate + holo-[ACP] (RHEA:56860)

Enzymes curated in Swiss-Prot (2 proteins, 2 organisms):
- Streptomyces griseus subsp. griseus (strain JCM 4626 / CBS 651.72 / NBRC 13350 / KCC S-0626 / ISP 5235): afsA, 2-oxo-3-(phosphooxy)propyl 3-oxoalkanoate synthase (B1VN93; physiological direction left-to-right; experimental; PMID:17277085)
- Streptomyces griseus: afsA, 2-oxo-3-(phosphooxy)propyl 3-oxoalkanoate synthase (P18394; physiological direction left-to-right; by similarity)

Literature: PMID:17277085
